19 reactions in ModelSEED biochemistry, ordered through shared intermediates.

1. rxn41577 | 10-carboxy-3-deoxycarminomycin decarboxylase | H+ + 10-carboxy-3-deoxycarminomycin => CO2 + 13-Deoxycarminomycin
2. rxn39752 | S-adenosyl-L-methionine:13-deoxycarminomycin O-methyltransferase | S-Adenosyl-L-methionine + 13-Deoxycarminomycin <=> S-Adenosyl-homocysteine + H+ + Feudomycin A
3. rxn39753 | 13-deoxydaunorubicin,NADPH:oxygen oxidoreductase (13-hydroxylating) | NADPH + O2 + H+ + Feudomycin A => H2O + NADP + 13-Dihydrodaunorubicin | EC 1.14.13.181
4. rxn39754 | 13-dihydrodaunorubicin,NADPH:oxygen oxidoreductase (13-hydroxylating) | NADPH + O2 + H+ + 13-Dihydrodaunorubicin => 2 H2O + NADP + Daunomycin | EC 1.14.13.181
5. rxn41930 | unnamed reaction | NADP + 9-hydroxy-3,5,7,11,13,15,17,19-octaoxohenicosanoyl-[acp] <=> NADPH + H+ + 3,5,7,9,11,13,15,17,19-nonaoxohenicosanoyl-[acp]
6. rxn42556 | unnamed reaction | 9-hydroxy-3,5,7,11,13,15,17,19-octaoxohenicosanoyl-[acp] <=> H2O + H+ + Polyketide-ACP-Proteins + 6-[3-hydroxy-2-(3,5,7-trioxononanoyl)phenyl]-3,5-dioxohexanoate
7. rxn44186 | unnamed reaction | 6-[3-hydroxy-2-(3,5,7-trioxononanoyl)phenyl]-3,5-dioxohexanoate => 2 H2O + H+ + 12-Deoxyaklanonic acid
8. rxn39748 | unnamed reaction | O2 + H+ + 12-Deoxyaklanonic acid => H2O + Aklanonic acid
9. rxn04512 | S-adenosyl-L-methionine:aklanonic-acid O-methyltransferase | S-Adenosyl-L-methionine + Aklanonic acid <=> S-Adenosyl-homocysteine + Aklanonic acid methyl ester | EC 2.1.1.-, 2.1.1.288
10. rxn04513 | R06681 | Aklanonic acid methyl ester <=> Aklaviketone
11. rxn39749 | aklavinone:NADP+ 7-oxidoreductase | NADPH + H+ + Aklaviketone <=> NADP + Aklavinone | EC 1.1.1.362; dG'0 -2.2 +/- 0.4 kcal/mol (eQuilibrator)
12. rxn39750 | aklavinone,NADPH:oxygen oxidoreductase (12-hydroxylating) | NADPH + O2 + H+ + Aklavinone => H2O + NADP + epsilon-Rhodomycinone | EC 1.14.13.180
13. rxn04516 | dTDP-beta-L-daunosamine:epsilon-rhodomycinone beta-L-daunosaminyltransferase | epsilon-Rhodomycinone + dTDP-beta-L-daunosamine <=> H+ + dTDP + Rhodomycin D | EC 2.4.1.-; dG'0 -4.7 +/- 0.7 kcal/mol (eQuilibrator)
14. rxn43993 | unnamed reaction | H+ + Methanol + 10-carboxy-3-deoxycarminomycin => H2O + Rhodomycin D
15. rxn39756 | 13-deoxycarminomycin,NADPH:oxygen oxidoreductase (13-hydroxylating) | NADPH + O2 + H+ + 13-Deoxycarminomycin => H2O + NADP + 13-Dihydrocarminomycin
16. rxn39757 | 13-dihydrocarminomycin,NADPH:oxygen oxidoreductase | NADPH + O2 + H+ + 13-Dihydrocarminomycin => 2 H2O + NADP + Carminomycin
17. rxn39758 | S-adenosyl-L-methionine:carminomycin 4-O-methyltransferase | S-Adenosyl-L-methionine + Carminomycin <=> S-Adenosyl-homocysteine + H+ + Daunomycin | EC 2.1.1.292
18. rxn44833 | unnamed reaction | S-Adenosyl-L-methionine + 13-Dihydrocarminomycin <=> S-Adenosyl-homocysteine + H+ + 13-Dihydrodaunorubicin
19. rxn45346 | unnamed reaction | 9 H+ + 9 Malonyl-CoA + Propionyl-CoA + Polyketide-ACP-Proteins <=> 10 CoA + 9 CO2 + 3,5,7,9,11,13,15,17,19-nonaoxohenicosanoyl-[acp]

The MetaCyc pathway above is daunorubicin biosynthesis.
Classes: Antibiotic Biosynthesis; Secondary Metabolite Biosynthesis